Organism: Homo sapiens
Source: CellChatDB complex, pathway

Members (31):
1. CD8A, CD8B, CD8B2, HLA-A, HLA-B, HLA-C, HLA-E, HLA-F, HLA-G, KIR2DL1, KIR2DL2, KIR2DL3, KIR2DS1, KIR2DS4, KIR3DL1, KIR3DL2, KIR3DL3, KIR3DS1, KLRC1, KLRC2, KLRK1, LILRB1, LILRB2, MICA, MICB, RAET1E, RAET1G, RAET1L, ULBP1, ULBP2, ULBP3

Category: MHC-I